MNXR163066: Transport of TrpGlyPhe, Extracellular

Reaction: PMF (MNXM01) [side 1] + Tryptophanyl-Glycyl-Phenylalanine (MNXM744935) [side 1] = PMF (MNXM01) [side 2] + Tryptophanyl-Glycyl-Phenylalanine (MNXM744935) [side 2]
Mass and charge balanced. Transport between compartments.
Compounds:
- PMF (MNXM01; mnx:PMF), H, charge 1, SMILES [H+]
- Tryptophanyl-Glycyl-Phenylalanine (MNXM744935; biggM:trpglyphe), C22H24N4O4, charge 0, SMILES N[C@H](CC1=CNC2=C1C=CC=C2)C(=O)NCC(=O)N[C@H](CC1=CC=CC=C1)C(=O)O

The same reaction in each source database:
- BiGG TRPGLYPHEt (Transport of TrpGlyPhe, Extracellular): H+ [cytosol] + Tryptophanyl-Glycyl-Phenylalanine [cytosol] = H+ [extracellular] + Tryptophanyl-Glycyl-Phenylalanine [extracellular]
- VMH TRPGLYPHEt: h [extracellular] + Tryptophanyl-Glycyl-Phenylalanine [extracellular] => h [cytosol] + Tryptophanyl-Glycyl-Phenylalanine [cytosol]
